Organism: Methanosarcina acetivorans (strain ATCC 35395 / DSM 2834 / JCM 12185 / C2A)

Member: ADP-specific phosphofructokinase, gene pfkC (MA_3563), UniProt P58847, EC 2.7.1.146
  beta-D-fructose 6-phosphate + ADP = beta-D-fructose 1,6-bisphosphate + AMP + H(+) [RHEA:20105]
  Cofactors: Mg(2+)
  Location: Cytoplasm
  Evidence for the pathway: by sequence model

Sub-pathway: D-glyceraldehyde 3-phosphate from glycerone phosphate
Step 1 of 1: Triosephosphate isomerase, gene tpiA (MA_4607), UniProt Q8THB0, EC 5.3.1.1
  D-glyceraldehyde 3-phosphate = dihydroxyacetone phosphate [RHEA:18585]
  Location: Cytoplasm
  Function: Involved in the gluconeogenesis. Catalyzes stereospecifically the conversion of dihydroxyacetone phosphate (DHAP) to D-glyceraldehyde-3-phosphate (G3P).
  Evidence for the pathway: by sequence model

Sub-pathway: pyruvate from D-glyceraldehyde 3-phosphate
Step 1 of 5: Glyceraldehyde-3-phosphate dehydrogenase 1, gene gapA (MA_1018), UniProt P58837, EC 1.2.1.59
  D-glyceraldehyde 3-phosphate + phosphate + NADP(+) = (2R)-3-phospho-glyceroyl phosphate + NADPH + H(+) [RHEA:10296]
  D-glyceraldehyde 3-phosphate + phosphate + NAD(+) = (2R)-3-phospho-glyceroyl phosphate + NADH + H(+) [RHEA:10300]
  Location: Cytoplasm
Step 1 of 5: Glyceraldehyde-3-phosphate dehydrogenase 2, gene gapB (MA_3345), UniProt P58838, EC 1.2.1.59
  D-glyceraldehyde 3-phosphate + phosphate + NADP(+) = (2R)-3-phospho-glyceroyl phosphate + NADPH + H(+) [RHEA:10296]
  D-glyceraldehyde 3-phosphate + phosphate + NAD(+) = (2R)-3-phospho-glyceroyl phosphate + NADH + H(+) [RHEA:10300]
  Location: Cytoplasm
Step 2 of 5: Phosphoglycerate kinase 1, gene pgk1 (MA_2669), UniProt Q8TMI8, EC 2.7.2.3
  (2R)-3-phosphoglycerate + ATP = (2R)-3-phospho-glyceroyl phosphate + ADP [RHEA:14801]
  Location: Cytoplasm
  Evidence for the pathway: by sequence model
Step 2 of 5: Phosphoglycerate kinase 2, gene pgk2 (MA_3592), UniProt Q8TK32, EC 2.7.2.3
  (2R)-3-phosphoglycerate + ATP = (2R)-3-phospho-glyceroyl phosphate + ADP [RHEA:14801]
  Location: Cytoplasm
  Evidence for the pathway: by sequence model
Step 3 of 5: 2,3-bisphosphoglycerate-independent phosphoglycerate mutase, gene apgM (MA_0132), UniProt P58812, EC 5.4.2.12
  (2R)-2-phosphoglycerate = (2R)-3-phosphoglycerate [RHEA:15901]
  Evidence for the pathway: by sequence model
Step 3 of 5: 2,3-bisphosphoglycerate-dependent phosphoglycerate mutase, gene gpmA (MA_2400), UniProt Q8TN93, EC 5.4.2.11
  (2R)-2-phosphoglycerate = (2R)-3-phosphoglycerate [RHEA:15901]
  Evidence for the pathway: by sequence model
Step 3 of 5: 2,3-bisphosphoglycerate-independent phosphoglycerate mutase 1, gene gpmI1 (MA_2671), UniProt Q8TMI6, EC 5.4.2.12
  (2R)-2-phosphoglycerate = (2R)-3-phosphoglycerate [RHEA:15901]
  Cofactors: Mn(2+)
  Function: Catalyzes the interconversion of 2-phosphoglycerate and 3-phosphoglycerate.
  Evidence for the pathway: by sequence model
Step 3 of 5: 2,3-bisphosphoglycerate-independent phosphoglycerate mutase 2, gene gpmI2 (MA_4007), UniProt Q8TIY2, EC 5.4.2.12
  (2R)-2-phosphoglycerate = (2R)-3-phosphoglycerate [RHEA:15901]
  Cofactors: Mn(2+)
  Function: Catalyzes the interconversion of 2-phosphoglycerate and 3-phosphoglycerate.
  Evidence for the pathway: by sequence model
Step 4 of 5: Enolase, gene eno (MA_1672), UniProt Q8TQ79, EC 4.2.1.11
  (2R)-2-phosphoglycerate = phosphoenolpyruvate + H2O [RHEA:10164]
  Cofactors: Mg(2+)
  Location: Cytoplasm. Secreted. Cell surface
  Function: Catalyzes the reversible conversion of 2-phosphoglycerate (2-PG) into phosphoenolpyruvate (PEP). It is essential for the degradation of carbohydrates via glycolysis.
  Evidence for the pathway: by sequence model

Pathway: glycolysis (carbohydrate degradation) in Methanosarcina acetivorans (strain ATCC 35395 / DSM 2834 / JCM 12185 / C2A).
